MNXR188732: Pyrimidine-nucleoside phosphorylase (cytosine)

Reaction: alpha-D-ribose 1-phosphate + cytosine = cytidine + phosphate
Mass and charge balanced.
Compounds:
- alpha-D-ribose 1-phosphate (MNXM1103205; chebi:57720), C5H9O8P, charge -2, SMILES O=P([O-])([O-])O[C@H]1O[C@H](CO)[C@@H](O)[C@H]1O
- cytosine (MNXM761; chebi:16040), C4H5N3O, charge 0, SMILES NC1=NC(=O)NC=C1
- cytidine (MNXM1363925; chebi:17562), C9H13N3O5, charge 0, SMILES NC1=NC(=O)N([C@@H]2O[C@H](CO)[C@@H](O)[C@H]2O)C=C1
- phosphate (MNXM9; chebi:43474), HO4P, charge -2, SMILES [H]OP(=O)([O-])[O-]
EC numbers: 2.4.2.2 (pyrimidine-nucleoside phosphorylase)

The same reaction in each source database:
- BiGG PYNP1 (Pyrimidine-nucleoside phosphorylase (cytosine)): Cytidine + Phosphate = Cytosine + Alpha-D-Ribose 1-phosphate
- BiGG PYNP1_1 (Pyrimidine-nucleoside phosphorylase (cytosine)): Cytosine + Alpha-D-Ribose 1-phosphate = Cytidine + H+ + Phosphate
- KEGG R02296 (cytidine:orthophosphate alpha-D-ribosyltransferase): Cytidine + Orthophosphate <=> Cytosine + alpha-D-Ribose 1-phosphate
- MetaCyc RXN-22505: cytidine + phosphate <=> cytosine + alpha-D-ribose-1-phosphate
- Rhea 52540: cytidine + phosphate = cytosine + alpha-D-ribose 1-phosphate
- ModelSEED rxn01648 (Cytidine:orthophosphate alpha-D-ribosyltransferase; R02296; pyrimidine-nucleoside phosphorylase (cytosine)): Phosphate + Cytidine = Cytosine + Ribose 1-phosphate
- VMH PYNP1: alpha-D-Ribose 1-phosphate + cytosine => hydrogenphosphate + Cytidine
- VMH PYNP1r: alpha-D-Ribose 1-phosphate + cytosine => hydrogenphosphate + Cytidine
